# ADGRF5
Organism: Homo sapiens
Protein name: Adhesion G protein-coupled receptor F5

Receptors in cell-cell communication lists:
1. TREML2 (Trem-like transcript 2 protein): listed by NicheNet v2